Butoconazole
KEGG drug group DG00444

[Class]
- Antifungal
- DG01883  Imidazole antifungal

[Members]
- D07598  Butoconazole (INN)
- D00880  Butoconazole nitrate (USP)  <US>

[Comment]
- ATC code: G01AF15
